Pathway: dUMP biosynthesis
Organism: Shigella sonnei (strain Ss046)

Class: Pyrimidine metabolism

Sub-pathway: dUMP from dCTP (dUTP route)
Step 1 of 2: dCTP deaminase, gene dcd (SSON_2118), UniProt Q3Z0D8, EC 3.5.4.13
  dCTP + H2O + H(+) = dUTP + NH4(+) [RHEA:22680]
  Evidence for the pathway: by sequence model
Step 2 of 2: Deoxyuridine 5'-triphosphate nucleotidohydrolase, gene dut (SSON_3766), UniProt Q3YW02, EC 3.6.1.23
  dUTP + H2O = dUMP + diphosphate + H(+) [RHEA:10248]
  Cofactors: Mg(2+)
  Function: This enzyme is involved in nucleotide metabolism: it produces dUMP, the immediate precursor of thymidine nucleotides and it decreases the intracellular concentration of dUTP so that uracil cannot be incorporated into DNA.
  Evidence for the pathway: by sequence model
